Mir470 (MGI:MGI:3619418)
GO-CAM causal activity model. Organism: Mus musculus.

Annotated activities:
- Mir470 acts causally upstream of or within cellular response to leukemia inhibitory factor [expression pattern: PMID 20439489]
- Mir470 acts causally upstream of or within negative regulation of gene expression [direct assay: PMID 18806776]